2,2',4,4'-tetrabromodiphenyl ether (part 2 of 3)
Homo sapiens, Comparative Toxicogenomics Database, MeSH C511295

- 2,4,5,2',4',5'-hexachlorobiphenyl promotes the reaction [2,2',4,4'-tetrabromodiphenyl ether results in increased expression of CYCS protein] (PMID 19022289)
- [Tetrachlorodibenzodioxin co-treated with 3,4,5,3',4'-pentachlorobiphenyl co-treated with 2,4,5,2',4',5'-hexachlorobiphenyl co-treated with perfluorooctane sulfonic acid co-treated with hexabromocyclododecane co-treated with 2,2',4,4'-tetrabromodiphenyl ether co-treated with tributyltin co-treated with methylmercuric chloride] results in increased expression of CYP11B1 mRNA (PMID 25765474)
- [Tetrachlorodibenzodioxin co-treated with 3,4,5,3',4'-pentachlorobiphenyl co-treated with 2,4,5,2',4',5'-hexachlorobiphenyl co-treated with perfluorooctane sulfonic acid co-treated with hexabromocyclododecane co-treated with 2,2',4,4'-tetrabromodiphenyl ether co-treated with tributyltin co-treated with methylmercuric chloride] results in increased expression of CYP11B2 mRNA (PMID 25765474)
- [Tetrachlorodibenzodioxin co-treated with 3,4,5,3',4'-pentachlorobiphenyl co-treated with 2,4,5,2',4',5'-hexachlorobiphenyl co-treated with perfluorooctane sulfonic acid co-treated with hexabromocyclododecane co-treated with 2,2',4,4'-tetrabromodiphenyl ether co-treated with tributyltin co-treated with methylmercuric chloride] results in increased expression of CYP19A1 mRNA (PMID 25765474)
- [2,2',4,4'-tetrabromodiphenyl ether co-treated with hexabrominated diphenyl ether 153 co-treated with pentabrominated diphenyl ether 100] results in increased expression of CYP1A1 mRNA (PMID 30796839)
- [Tetrachlorodibenzodioxin co-treated with 3,4,5,3',4'-pentachlorobiphenyl co-treated with 2,4,5,2',4',5'-hexachlorobiphenyl co-treated with perfluorooctane sulfonic acid co-treated with hexabromocyclododecane co-treated with 2,2',4,4'-tetrabromodiphenyl ether co-treated with tributyltin co-treated with methylmercuric chloride] results in increased expression of CYP1A1 mRNA (PMID 25765474)
- [2,2',4,4'-tetrabromodiphenyl ether results in increased activity of CYP3A4 protein] which results in increased expression of CYP2B6 mRNA (PMID 24218150)
- [2,2',4,4'-tetrabromodiphenyl ether results in increased activity of NR1I3 protein] which results in increased expression of CYP2B6 mRNA (PMID 24218150)
- CYP2B6 protein results in increased chemical synthesis of 2,2',4,4'-tetrabromodiphenyl ether analog (PMID 23249762)
- CYP2B6 protein results in increased metabolism of 2,2',4,4'-tetrabromodiphenyl ether (PMID 23249762, 23537005)
- [2,2',4,4'-tetrabromodiphenyl ether co-treated with 2,4,5,2',4',5'-hexachlorobiphenyl] results in increased expression of DAPK1 mRNA (PMID 19022289)
- ERN1 protein affects the reaction [2,2',4,4'-tetrabromodiphenyl ether results in increased expression of DDIT3 mRNA] (PMID 22543052)
- ERN1 protein affects the reaction [2,2',4,4'-tetrabromodiphenyl ether results in increased expression of DDIT3 protein] (PMID 22543052)
- 2,2',4,4'-tetrabromodiphenyl ether metabolite inhibits the reaction [[DIO2 protein results in increased metabolism of Thyroxine] which results in increased chemical synthesis of Triiodothyronine] (PMID 26004626)
- 2,2',4,4'-tetrabromodiphenyl ether metabolite results in decreased activity of and results in increased degradation of DIO2 protein (PMID 26004626)
- 2,2',4,4'-tetrabromodiphenyl ether results in decreased expression of and results in decreased activity of DIO3 protein (PMID 37116683)
- [2,2',4,4'-tetrabromodiphenyl ether results in increased expression of MIR24-1] which results in decreased expression of DIO3 protein (PMID 37116683)
- [Environmental Pollutants results in increased abundance of 2,2',4,4'-tetrabromodiphenyl ether] which results in increased methylation of DIO3 promoter (PMID 31272017)
- 2,2',4,4'-tetrabromodiphenyl ether inhibits the reaction [EGF protein binds to EGFR protein] (PMID 39668266)
- 2,2',4,4'-tetrabromodiphenyl ether inhibits the reaction [EGF protein results in increased phosphorylation of EGFR protein] (PMID 39668266)
- ERN1 protein affects the reaction [2,2',4,4'-tetrabromodiphenyl ether results in increased expression of MAPK8 mRNA] (PMID 22543052)
- ERN1 protein affects the reaction [2,2',4,4'-tetrabromodiphenyl ether results in increased expression of XBP1 mRNA modified form] (PMID 22543052)
- ERN1 protein affects the susceptibility to 2,2',4,4'-tetrabromodiphenyl ether (PMID 22543052)
- 2,2',4,4'-tetrabromodiphenyl ether analog binds to and results in decreased activity of ESR1 protein (PMID 23603053)
- 2,2',4,4'-tetrabromodiphenyl ether binds to and results in increased activity of ESR1 protein (PMID 23398518, 30796839)
- Fulvestrant inhibits the reaction [2,2',4,4'-tetrabromodiphenyl ether results in decreased expression of ESR1 protein] (PMID 26988655)
- Fulvestrant inhibits the reaction [2,2',4,4'-tetrabromodiphenyl ether results in increased expression of ESR2 protein] (PMID 26988655)
- 2,2',4,4'-tetrabromodiphenyl ether binds to and results in increased activity of ESRRA protein (PMID 30796839)
- T 0070907 inhibits the reaction [2,2',4,4'-tetrabromodiphenyl ether results in increased expression of FABP4 mRNA] (PMID 35575305)
- T 0070907 inhibits the reaction [2,2',4,4'-tetrabromodiphenyl ether results in increased expression of FABP4 protein] (PMID 35575305)
- [2,2',4,4'-tetrabromodiphenyl ether affects the methylation of FKBP11 gene] which affects the expression of FKBP11 mRNA (PMID 32653021, 32653021)
- [2,2',4,4'-tetrabromodiphenyl ether co-treated with hexabrominated diphenyl ether 153 co-treated with pentabrominated diphenyl ether 100] results in increased expression of FOXM1 mRNA (PMID 30796839)
- [2,2',4,4'-tetrabromodiphenyl ether affects the methylation of FUZ gene] which affects the expression of FUZ mRNA (PMID 32653021, 32653021)
- [Eicosapentaenoic Acid analog co-treated with Docosahexaenoic Acids analog] promotes the reaction [2,2',4,4'-tetrabromodiphenyl ether results in increased expression of GCLC mRNA] (PMID 25659769)
- [2,2',4,4'-tetrabromodiphenyl ether co-treated with 2-tert-butylhydroquinone] results in increased expression of GCLM mRNA (PMID 25305463)
- [2,2',4,4'-tetrabromodiphenyl ether affects the methylation of GLI2 gene] which affects the expression of GLI2 mRNA (PMID 32653021, 32653021)
- 2,2',4,4'-tetrabromodiphenyl ether analog inhibits the reaction [Estradiol analog binds to GPER1 protein] (PMID 29790728)
- [2,2',4,4'-tetrabromodiphenyl ether affects the methylation of HAPSTR1 gene] which affects the expression of HAPSTR1 mRNA (PMID 32653021, 32653021)
- 2,2',4,4'-tetrabromodiphenyl ether promotes the reaction [2-tert-butylhydroquinone results in increased expression of HMOX1 mRNA] (PMID 25305463)
- 2,2',4,4'-tetrabromodiphenyl ether inhibits the reaction [Lipopolysaccharides results in increased secretion of IL12B protein] (PMID 19211157)
- [Cadmium co-treated with 2,2',4,4'-tetrabromodiphenyl ether] results in increased expression of IL1B mRNA (PMID 37357614)
- GSK872 inhibits the reaction [2,2',4,4'-tetrabromodiphenyl ether results in increased expression of IL1B mRNA] (PMID 37357614)
- GSK872 inhibits the reaction [[Cadmium co-treated with 2,2',4,4'-tetrabromodiphenyl ether] results in increased expression of IL1B mRNA] (PMID 37357614)
- 2,2',4,4'-tetrabromodiphenyl ether inhibits the reaction [Lipopolysaccharides results in increased secretion of IL6 protein] (PMID 19211157)
- 2,2',4,4'-tetrabromodiphenyl ether results in increased expression of and results in increased secretion of IL6 protein (PMID 24296301)
- 2-tert-butylhydroquinone inhibits the reaction [2,2',4,4'-tetrabromodiphenyl ether results in increased secretion of IL6 protein] (PMID 25305463)
- alpha-Tocopherol inhibits the reaction [2,2',4,4'-tetrabromodiphenyl ether results in increased expression of and results in increased secretion of IL6 protein] (PMID 24296301)
- Deferoxamine inhibits the reaction [2,2',4,4'-tetrabromodiphenyl ether results in increased expression of and results in increased secretion of IL6 protein] (PMID 24296301)
- sulforaphane inhibits the reaction [2,2',4,4'-tetrabromodiphenyl ether results in increased secretion of IL6 protein] (PMID 25305463)
- tempol inhibits the reaction [2,2',4,4'-tetrabromodiphenyl ether results in increased expression of and results in increased secretion of IL6 protein] (PMID 24296301)
- [2,2',4,4'-tetrabromodiphenyl ether affects the methylation of INHBA gene] which affects the expression of INHBA mRNA (PMID 32653021, 32653021)
- [Tetrachlorodibenzodioxin co-treated with 3,4,5,3',4'-pentachlorobiphenyl co-treated with 2,4,5,2',4',5'-hexachlorobiphenyl co-treated with perfluorooctane sulfonic acid co-treated with hexabromocyclododecane co-treated with 2,2',4,4'-tetrabromodiphenyl ether co-treated with tributyltin co-treated with methylmercuric chloride] results in increased expression of MC2R mRNA (PMID 25765474)
- [2,2',4,4'-tetrabromodiphenyl ether co-treated with hexabrominated diphenyl ether 153 co-treated with pentabrominated diphenyl ether 100] results in increased expression of MKI67 protein (PMID 30796839)
- [Cadmium co-treated with 2,2',4,4'-tetrabromodiphenyl ether] results in increased expression of MLKL mRNA (PMID 37357614)
- GSK872 affects the reaction [[Cadmium co-treated with 2,2',4,4'-tetrabromodiphenyl ether] results in increased expression of MLKL mRNA] (PMID 37357614)
- GSK872 inhibits the reaction [2,2',4,4'-tetrabromodiphenyl ether results in increased expression of MLKL mRNA] (PMID 37357614)
- 2-(4-morpholinyl)-8-phenyl-4H-1-benzopyran-4-one inhibits the reaction [2,2',4,4'-tetrabromodiphenyl ether results in increased expression of MMP9 protein] (PMID 25784559)
- 4-(6-bromo-1,3-benzodioxol-5-yl)-3a,4,5,9b-3H-cyclopenta(c)quinoline inhibits the reaction [2,2',4,4'-tetrabromodiphenyl ether results in increased expression of MMP9 protein] (PMID 25784559)
- [[sodium arsenite results in increased abundance of Arsenic] which co-treated with 2,2',4,4'-tetrabromodiphenyl ether] results in increased expression of MMP9 mRNA (PMID 39922519)
- Acetylcysteine inhibits the reaction [2,2',4,4'-tetrabromodiphenyl ether results in increased expression of MUC5AC mRNA] (PMID 31622892)
- Acetylcysteine inhibits the reaction [2,2',4,4'-tetrabromodiphenyl ether results in increased expression of MUC5AC protein] (PMID 31622892)
- [2,2',4,4'-tetrabromodiphenyl ether co-treated with [sodium arsenite results in increased abundance of Arsenic]] results in decreased expression of NFE2L2 mRNA (PMID 39922519)
- [Eicosapentaenoic Acid analog co-treated with Docosahexaenoic Acids analog] inhibits the reaction [2,2',4,4'-tetrabromodiphenyl ether results in decreased expression of NQO1 mRNA] (PMID 25659769)
- [2,2',4,4'-tetrabromodiphenyl ether co-treated with 2,2',4,4',5-brominated diphenyl ether co-treated with pentabrominated diphenyl ether 100 co-treated with hexabrominated diphenyl ether 153 co-treated with hexabromodiphenyl ether 154] results in increased activity of NR1I2 protein (PMID 25680588)
- 2,2',4,4'-tetrabromodiphenyl ether affects the localization of and results in increased activity of NR1I3 protein (PMID 24218150)
- [2,2',4,4'-tetrabromodiphenyl ether co-treated with [sodium arsenite results in increased abundance of Arsenic]] results in decreased expression of OGG1 mRNA (PMID 39922519)
- [2,2',4,4'-tetrabromodiphenyl ether affects the methylation of OLFM1 gene] which affects the expression of OLFM1 mRNA (PMID 32653021, 32653021)
- [2,2',4,4'-tetrabromodiphenyl ether affects the methylation of PCNP gene] which affects the expression of PCNP mRNA (PMID 32653021, 32653021)
- [2,2',4,4'-tetrabromodiphenyl ether co-treated with hexabrominated diphenyl ether 153 co-treated with pentabrominated diphenyl ether 100] results in increased expression of PDZK1 mRNA (PMID 30796839)
- 2,2',4,4'-tetrabromodiphenyl ether analog binds to and results in decreased activity of PGR protein (PMID 16601080)
- 2,2',4,4'-tetrabromodiphenyl ether binds to and results in decreased activity of PGR protein (PMID 16601080, 23398518)
- [2,2',4,4'-tetrabromodiphenyl ether co-treated with hexabrominated diphenyl ether 153 co-treated with pentabrominated diphenyl ether 100] results in increased expression of PGR mRNA (PMID 30796839)
- Fulvestrant inhibits the reaction [2,2',4,4'-tetrabromodiphenyl ether results in increased expression of PGR mRNA] (PMID 30796839)
- 2,2',4,4'-tetrabromodiphenyl ether binds to and results in increased activity of PPARG protein (PMID 23398518)
- PRKDC protein affects the susceptibility to 2,2',4,4'-tetrabromodiphenyl ether (PMID 22233939)
- [Cadmium co-treated with 2,2',4,4'-tetrabromodiphenyl ether] results in decreased expression of RIPK1 mRNA (PMID 37357614)
- GSK872 affects the reaction [[Cadmium co-treated with 2,2',4,4'-tetrabromodiphenyl ether] results in decreased expression of RIPK1 mRNA] (PMID 37357614)
- GSK872 inhibits the reaction [2,2',4,4'-tetrabromodiphenyl ether results in decreased expression of RIPK1 mRNA] (PMID 37357614)
- [Cadmium co-treated with 2,2',4,4'-tetrabromodiphenyl ether] results in increased expression of RIPK3 mRNA (PMID 37357614)
- GSK872 inhibits the reaction [2,2',4,4'-tetrabromodiphenyl ether results in increased expression of RIPK3 mRNA] (PMID 37357614)
- GSK872 inhibits the reaction [[Cadmium co-treated with 2,2',4,4'-tetrabromodiphenyl ether] results in increased expression of RIPK3 mRNA] (PMID 37357614)
- [2,2',4,4'-tetrabromodiphenyl ether co-treated with [sodium arsenite results in increased abundance of Arsenic]] results in increased expression of S100A4 mRNA (PMID 39922519)
- 2,2',4,4'-tetrabromodiphenyl ether inhibits the reaction [SLC5A5 protein results in increased uptake of Iodine] (PMID 27979590)
- 2,2',4,4'-tetrabromodiphenyl ether inhibits the reaction [SLCO1B1 results in increased import of estradiol-17 beta-glucuronide] (PMID 20176623)
- SLCO1B1 results in increased import of 2,2',4,4'-tetrabromodiphenyl ether (PMID 20176623)
- 2,2',4,4'-tetrabromodiphenyl ether inhibits the reaction [SLCO1B3 results in increased import of estradiol-17 beta-glucuronide] (PMID 20176623)
- SLCO1B3 results in increased import of 2,2',4,4'-tetrabromodiphenyl ether (PMID 20176623)
- 2,2',4,4'-tetrabromodiphenyl ether inhibits the reaction [SLCO2B1 results in increased import of estrone sulfate] (PMID 20176623)
- SLCO2B1 results in increased import of 2,2',4,4'-tetrabromodiphenyl ether (PMID 20176623)
- [2,2',4,4'-tetrabromodiphenyl ether affects the methylation of SPRED2 gene] which affects the expression of SPRED2 mRNA (PMID 32653021, 32653021)
- 2,2',4,4'-tetrabromodiphenyl ether inhibits the reaction [Ammonium Chloride results in increased expression of SQSTM1 protein] (PMID 38101597)
- 2,2',4,4'-tetrabromodiphenyl ether inhibits the reaction [[Estradiol co-treated with Phosphoadenosine Phosphosulfate] results in increased activity of SULT1A1 protein] (PMID 16601080)
- 2,2',4,4'-tetrabromodiphenyl ether inhibits the reaction [SULT1E1 protein results in increased metabolism of Estradiol] (PMID 18161906)
- [2,2',4,4'-tetrabromodiphenyl ether metabolite co-treated with adenosine 3'-phosphate-5'-phosphate] binds to SULT1E1 protein (PMID 23959441)
- [sodium arsenite results in increased abundance of Arsenic] promotes the reaction [2,2',4,4'-tetrabromodiphenyl ether results in increased expression of TGFB1 mRNA] (PMID 39922519)
- 2,2',4,4'-tetrabromodiphenyl ether analog affects the reaction [Triiodothyronine binds to THRA protein] (PMID 23402801)
- [Industrial Waste results in increased abundance of 2,2',4,4'-tetrabromodiphenyl ether] which results in decreased expression of THRA mRNA (PMID 31454572)
- 2,2',4,4'-tetrabromodiphenyl ether analog affects the reaction [Triiodothyronine binds to THRB protein] (PMID 23402801)
- 2,2',4,4'-tetrabromodiphenyl ether metabolite inhibits the reaction [Triiodothyronine binds to THRB protein] (PMID 29409039)
- [2,2',4,4'-tetrabromodiphenyl ether affects the methylation of TK2 gene] which affects the expression of TK2 mRNA (PMID 32653021, 32653021)
- [2,2',4,4'-tetrabromodiphenyl ether affects the methylation of TMEM51 gene] which affects the expression of TMEM51 mRNA (PMID 32653021, 32653021)
- 2,2',4,4'-tetrabromodiphenyl ether inhibits the reaction [Lipopolysaccharides results in increased secretion of TNF protein] (PMID 19211157)
- [2,2',4,4'-tetrabromodiphenyl ether results in decreased methylation of TNF promoter] which results in increased expression of TNF protein (PMID 26406892, 26406892)
- [Cadmium co-treated with 2,2',4,4'-tetrabromodiphenyl ether] results in increased expression of TNF mRNA (PMID 37357614)
- GSK872 affects the reaction [[Cadmium co-treated with 2,2',4,4'-tetrabromodiphenyl ether] results in increased expression of TNF mRNA] (PMID 37357614)
- GSK872 inhibits the reaction [2,2',4,4'-tetrabromodiphenyl ether results in increased expression of TNF mRNA] (PMID 37357614)
- 2,2',4,4'-tetrabromodiphenyl ether analog inhibits the reaction [Thyroxine binds to TTR protein] (PMID 16601080)
- 2,2',4,4'-tetrabromodiphenyl ether inhibits the reaction [Thyroxine binds to TTR protein] (PMID 16601080)
- 2,2',4,4'-tetrabromodiphenyl ether promotes the reaction [[sodium arsenite results in increased abundance of Arsenic] which results in increased expression of VIM mRNA] (PMID 39922519)
- [sodium arsenite co-treated with and results in increased abundance of Arsenic] promotes the reaction [2,2',4,4'-tetrabromodiphenyl ether results in increased expression of VIM mRNA] (PMID 39922519)
- [2,2',4,4'-tetrabromodiphenyl ether co-treated with 2,4,5,2',4',5'-hexachlorobiphenyl] results in decreased expression of XRCC1 mRNA (PMID 18948301)
- [2,2',4,4'-tetrabromodiphenyl ether co-treated with [sodium arsenite results in increased abundance of Arsenic]] results in decreased expression of XRCC1 mRNA (PMID 39922519)
- Acetylcysteine inhibits the reaction [2,2',4,4'-tetrabromodiphenyl ether results in decreased expression of XRCC1 mRNA] (PMID 18948301)
- [2,2',4,4'-tetrabromodiphenyl ether co-treated with 2,4,5,2',4',5'-hexachlorobiphenyl] results in increased expression of XRCC3 mRNA (PMID 18948301)
- Acetylcysteine inhibits the reaction [2,2',4,4'-tetrabromodiphenyl ether results in increased expression of XRCC3 mRNA] (PMID 18948301)
- [2,2',4,4'-tetrabromodiphenyl ether affects the methylation of ZNF300 gene] which affects the expression of ZNF300 mRNA (PMID 32653021, 32653021)

Effects on cell and tissue processes:
- 2,2',4,4'-tetrabromodiphenyl ether results in increased activation of protein kinase B activity, in Hep G2 Cells (PMID 29264491)
- 2,2',4,4'-tetrabromodiphenyl ether results in decreased aerobic electron transport chain, in Hep G2 Cells (PMID 25659769)
- [Eicosapentaenoic Acid analog co-treated with Docosahexaenoic Acids analog] inhibits the reaction [2,2',4,4'-tetrabromodiphenyl ether results in decreased aerobic electron transport chain], in Hep G2 Cells (PMID 25659769)
- 2,2',4,4'-tetrabromodiphenyl ether results in increased apoptotic process, in Hep G2 Cells (PMID 27060917)
- 2,2',4,4'-tetrabromodiphenyl ether results in increased apoptotic process, in HEK293 Cells (PMID 25697951)
- 2,2',4,4'-tetrabromodiphenyl ether affects behavior (PMID 31326823)
- 2,2',4,4'-tetrabromodiphenyl ether results in increased bleb assembly, in Kidney Tubules, Cell Line (PMID 37357614)
- 2,2',4,4'-tetrabromodiphenyl ether results in increased bleb assembly, in HEK293 Cells (PMID 37357614)
- [Cadmium co-treated with 2,2',4,4'-tetrabromodiphenyl ether] results in increased bleb assembly, in Kidney Tubules, Cell Line (PMID 37357614)
- [Cadmium co-treated with 2,2',4,4'-tetrabromodiphenyl ether] results in increased bleb assembly, in HEK293 Cells (PMID 37357614)
- 2,2',4,4'-tetrabromodiphenyl ether results in increased calcium ion import across plasma membrane, in Neural Stem Cells (PMID 24599297)
- 2,2',4,4'-tetrabromodiphenyl ether results in decreased cell-abiotic substrate adhesion, in Hep G2 Cells (PMID 26808241)
- 2,2',4,4'-tetrabromodiphenyl ether promotes the reaction [[sodium arsenite results in increased abundance of Arsenic] which results in increased cell chemotaxis], in Liver, Cell Line, Transformed (PMID 39922519)
- 2,2',4,4'-tetrabromodiphenyl ether results in increased cell chemotaxis, in Neurons, Cell Line, Tumor (PMID 25784559)
- 2,2',4,4'-tetrabromodiphenyl ether results in increased cell chemotaxis, in Liver, Cell Line, Transformed (PMID 39922519)
- MMP9 protein affects the reaction [2,2',4,4'-tetrabromodiphenyl ether results in increased cell chemotaxis], in Neurons, Cell Line, Tumor (PMID 25784559)
- [sodium arsenite results in increased abundance of Arsenic] promotes the reaction [2,2',4,4'-tetrabromodiphenyl ether results in increased cell chemotaxis], in Liver, Cell Line, Transformed (PMID 39922519)
- 2,2',4,4'-tetrabromodiphenyl ether results in increased cell death, in Hep G2 Cells (PMID 26808241)
- 2,2',4,4'-tetrabromodiphenyl ether results in decreased cell migration, in Neural Crest, Cells, Cultured (PMID 33969458)
- 2,2',4,4'-tetrabromodiphenyl ether affects cell population proliferation, in HEK293 Cells (PMID 25697951)
- 2,2',4,4'-tetrabromodiphenyl ether analog results in decreased cell population proliferation, in Lung, Cell Line, Tumor (PMID 24451063)
- 2,2',4,4'-tetrabromodiphenyl ether results in decreased cell population proliferation, in Hep G2 Cells (PMID 25063376, 26808241)
- 2,2',4,4'-tetrabromodiphenyl ether results in decreased cell population proliferation, in Embryonic Stem Cells, Neural Stem Cells (PMID 31173147)
- 2,2',4,4'-tetrabromodiphenyl ether results in increased cell population proliferation, in Hep G2 Cells (PMID 27060917)
- 2,2',4,4'-tetrabromodiphenyl ether results in increased cell population proliferation, in MCF-7 Cells (PMID 27589474)
- 2,2',4,4'-tetrabromodiphenyl ether results in increased cell population proliferation, in Ovary, Cell Line, Tumor (PMID 27589474)
- 2,2',4,4'-tetrabromodiphenyl ether results in increased cell population proliferation, in Ovary, Epithelial Cells, Cell Line, Tumor (PMID 26988655)
- 2,2',4,4'-tetrabromodiphenyl ether affects cellular calcium ion homeostasis, in Neural Stem Cells (PMID 24599297)
- [2,2',4,4'-tetrabromodiphenyl ether co-treated with Cadmium] results in decreased cellular metabolic process, in HEK293 Cells (PMID 37357614)
- 2,2',4,4'-tetrabromodiphenyl ether inhibits the reaction [Ammonium Chloride results in decreased cellular metabolic process], in Hepatocytes, Cell Line, Tumor, Spheroids, Cellular (PMID 38101597)
- 2,2',4,4'-tetrabromodiphenyl ether promotes the reaction [Sirolimus results in decreased cellular metabolic process], in Hepatocytes, Cell Line, Tumor, Spheroids, Cellular (PMID 38101597)
- 2,2',4,4'-tetrabromodiphenyl ether results in decreased cellular metabolic process, in Neural Crest, Cells, Cultured (PMID 33969458)
- 2,2',4,4'-tetrabromodiphenyl ether results in decreased cellular metabolic process, in HEK293 Cells (PMID 37357614)
- 2,2',4,4'-tetrabromodiphenyl ether results in decreased cellular metabolic process, in Kidney Tubules, Cell Line (PMID 37357614)
